Curated chemical-gene interactions, Comparative Toxicogenomics Database
Organism: Rattus norvegicus

The compound results in increased expression of mRNA:
- Hap1, Slc38a2 (PMID 35728354)

Interactions in context:
- the compound inhibits the reaction [Rotenone results in increased expression of IFNG protein] (PMID 35728354)
- the compound inhibits the reaction [Rotenone results in increased expression of IL1B protein] (PMID 35728354)
- the compound inhibits the reaction [Rotenone results in increased secretion of LDHA protein] (PMID 35728354)
- the compound inhibits the reaction [Rotenone results in increased expression of PTGS2 protein] (PMID 35728354)
- the compound inhibits the reaction [Rotenone results in increased expression of SNCA protein] (PMID 35728354)
- the compound inhibits the reaction [Rotenone results in decreased expression of TH protein] (PMID 35728354)
- the compound inhibits the reaction [Rotenone results in increased expression of TNF protein] (PMID 35728354)

Effects on cell and tissue processes:
- the compound inhibits the reaction [Rotenone results in increased negative regulation of ATP biosynthetic process], in Mitochondria (PMID 35728354)
- the compound results in increased negative regulation of inflammatory response, in Brain (PMID 35728354)
- the compound inhibits the reaction [Rotenone results in increased negative regulation of mitochondrial membrane permeability], in Mitochondria (PMID 35728354)
- the compound inhibits the reaction [Rotenone results in increased negative regulation of mitochondrial membrane potential], in Mitochondria (PMID 35728354)
- the compound inhibits the reaction [Rotenone results in increased positive regulation of reactive oxygen species biosynthetic process], in Mitochondria (PMID 35728354)

Compound: nardosinone (MeSH C011513)
